Neuroinflammation leads to Degeneration of dopaminergic neurons of the nigrostriatal pathway
Key event relationship 906, AOP-Wiki
Upstream event: Neuroinflammation
Downstream event: Degeneration of dopaminergic neurons of the nigrostriatal pathway

Part of:
- Inhibition of the mitochondrial complex I of nigro-striatal neurons leads to parkinsonian motor deficits (AOP 3)
- Neuron defect induced early behavioral change (AOP 471)

Description:
Cells of the innate (microglia and astrocytes) and adaptive (infiltrating monocytes and lymphocytes) immune system of the brain have, like other immune cells (in peripheral tissues), various ways to kill neighboring cells. This is in part due to evolutionary-conserved mechanisms evolved to kill virus-infected cells or tumor cells; in part it is a bystander phenomenon due to the release of mediators that should activate other cells and contribute to the killing of invading microorganisms. An exaggerated or unbalanced activation of immune cells can thus lead to parenchymal (neuronal) cell death (Gehrmann et al., 1995). Mediators known to have such effects, and that are also known to be produced during inflammation in the brain comprise components of the complement system and cytokines/death receptor ligands triggering programmed cell death (Dong and Benveniste, 2001). Besides these specific signals, various secreted proteases (e.g. matrix metalloproteases), lipid mediators (e.g. ceramide or gangliosides) or reactive oxygen species can contribute to bystander death of neurons (Chao et al., 1995; Nakajima et al., 2002; Brown and Bal-Price, 2003; Kraft and Harry, 2011; Taetzsch and Block, 2013). Especially the equimolar production of superoxide and NO from glial cells can lead to high steady state levels of peroxynitrite, which is a very potent cytotoxicant (Yuste et al., 2015). Already damaged neurons, with an impaired anti-oxidant defence system, are more sensitive to such mediators. An important role of microglia in the brain is the removal of cell debris (Xu et al., 2015). Healthy cells continuously display anti-“eat me” signals, while damaged and stressed neurons/neurites display “eat-me” signals that may be recognbized by microglia as signal to start phagocytosis (Neher et al., 2012), thus accelerating the loss of DA neurites in the striatum. Activated microglia surrounding DAergic neurons in PD express the M1 neurodegenerative phenotype (Hunot et al., 1999), which promote proliferation and function of CD4+ T cells (for review Appel et al., 2010), which in turn induce DA neuron toxicity, as assessed by experiments with immunodeficient mice (Brochard et al., 2009). Possible infiltration of other myeloid cells, such as monocytes or macrophages through a compromised blood-brain barrier, may also be involved in phagocytosis and neurodegeneration (Depboylu et al., 2012 ; Pey et al., 2014).

Biological plausibility:
Histopathological studies have shown that glial activation is a hallmark of every neurodegenerative disease, including Parkinson’s disease (Whitton, 2007 ; Tansey and Goldberg, 2009 ; Niranjan, 2014 ; Verkhratiky et al., 2014). PET studies in PD patients have revealed that microglial activation in the substantia nigra is an early event in the disease process (Iannaccone et al., 2012), and that it is extremely persistent. The role of astrocytes is less clear than the one of microglia, but reactive astrocytes are able to release neurotoxic molecules (Mena and Garcia de Ybenes, 2008 ; Niranjan, 2014). However, astrocytes may also be protective due to their capacity to quench free radicals and secrete neurotrophic factors. The activation of astrocytes reduces neurotrophic support to neurons, and the proportion of astrocytes surrounding dopaminergic neurons in the substantia nigra is the lowest for any brain area suggesting that dopaminergic neurons are more vulnerable in terms of glial support (for review, Mena and Garcia de Ybenes, 2008). In vitro co-culture experiments have demonstrated that reactive glial cells (microglia and astrocytes) can kill neurons (Chao et al., 1995 ; Brown and Bal-Price, 2003 ; Kraft and Harry, 2011 ; Taetzsch and Block, 2013), and that interventions with e.g. i-NOS inhibition can rescue the neurons (Yadav et al., 2012; Brzozowski et al., 2015). Direct activation of glial cells with the inflammogen LPS has also resulted in vivo in the death of DA neurons (Sharma and Nehru, 2015; Zhou et al., 2012; Li et al., 2009).
Circulating monocytes and lymphocytes: Neuroinflammation can disrupt blood-brain barrier integrity (Zhao et al., 2007), facilitating infiltration of circulating monocytes and lymphocytes (Machado et al., 2011; Quian et al., 2010). T cell infiltration has been found in CNS tissue of PD patients (Miklossy et al., 2006 ; Qian et al., 2010), and in animal models, in which depletion or inactivation of lymphocytes has been found to protect striatal DA terminals (for review, Appel et al., 2010).

Empirical evidence:
LPS injections: Lipopolysaccharide (LPS, a known activator of microglia) injected into the substantia nigra successfully replicated the pathogenic features of Parkinson’s disease in rats. An increase in the mRNA expression of pro-inflammatory cytokines (TNF-alpha, IL-1 beta) was observed 7 days post-injection; alterations in oxidative stress markers (ROS, lipid peroxidation, NO formation, NADPH oxidase activity, GSH system, SOD and catalase) became significant 14 days post-injection, and this was followed by a significant decline in tyrosine hydroxylase (TH), as marker of dopaminergic neurons (Sharma and Nehru, 2015). LPS-induced downregulation of TH expression seemed to depend on the pro-inflammatory cytokine IL-1 beta, since it was not observed in LPS-injected IL-1 knockout mice (Tanaka et al., 2013). Progressive hypokinesia, selective loss of dopaminergic neurons in substantia nigra and reduction of striatal dopamine content, as well as alpha-synuclein aggregation in substantia nigra was also achieved by unilateral intranasal instilation of LPS every other day for 5 months, mimicking a progressive inflammation-mediated chronic pathogenesis of Parkinson’s disease (He et al., 2013). It is important to note that LPS administrated either directly in the brain, intraperitoneally or in utero results in a delayed and progressive loss of nigral DA neurons that persists well after the initial inflammatory stimulis (for review, Taetzsch and Block, 2013).
Rotenone: Chronic systemic rotenone exposure reproduces features of Parkinsons’ disease with loss of DA neurons and putative Lewis bodies in substantia nigra, accompanied by neuroinflammation and oxidative stress, and reduction of TH immunoreactivity in striatum together with an increase in reactive astrocytes (Betarbet et al., 2000; Ferris et al., 2013). In this chronic rotenone model (2-3 mg/kg per day up to 4 weeks), microglia activation precedes neuronal death (Sherer et al., 2003). Several interventions aiming at blocking several features of microglial activation (NADPH oxidase, myeloperoxidase, phagocytosis, opening of K ATP channels,…) protected DA neurons from death (Wang et al., 2014 ; Emmrich et al., 2013 ; Chang et al., 2013 ; Salama et al., 2013 ; Zhou et al., 2007 ; Gao et al., 2003). An enhanced sensitivity of dopaminergic neurons to rotenone-induced toxicity was observed with aging, in parallel with the increase of glial cell activation in older rats (Phiney et al., 2006). In vitro, little neurotoxicity was detected in primary DA neuron cultures (low glia-content) exposed to rotenone, whereas significant and selective dopaminergic neurodegeneration was observed in neuron/glia cultures (Gao et al., 2002).
MPTP/MPP+: Following MPTP treatment, microglial cells are activated by a mechanism secondary to dopaminergic neuron injury (Zhou et al., 2005). However, elevation of interferon-gamma and TNFalpha in substantia nigra was detected before the death of DAergic neurons (Barcia et al., 2011); and serum levels of IFN-gamma and TNFalpha remain elevated for years in monkeys exposed to MPTP (Barcia et al., 2011). The role of microglia in the progression of DA neurodegeneration is suggested by in vivo and in vitro experiments in which feature of microglial reactivity (TNF-alpha, i-NOS, NADPH-oxydase, ROS generation) were blocked (Brzozowski et al., 2015; Wang et al., 2006 ; Liu et al., 2015 ; Wang et al., 2014 ; Chung et al., 2011 ; Borrajo et al., 2014 ; Bodea et al., 2014 ; Sriram et al., 2002 ; Feng et al., 2002 ; Dehmer et al., 2000 ; Ferger et al., 2004). Some evidence from above studies also extends to astrocytes (Sathe et al., 2012; Khan et al., 2014). For instance, systemic adminstration of nicotine (stimulating the anti-inflammatory role of alpha 7 nicotinic acetylcholine receptors on astrocytes and microglia) reduced MPTP-induced motor symptoms, and protected against neurodegeneration in the substantia nigra by (Liu et al., 2012; 2015). Entrance into the brain of bone marrow-derived cells expressing i-NOS may also play a deleterious role in neurodegeneration (Kokovay and Cunningham, 2005). Indeed, pharmacological inhibition or deletion of CD95 in peripheral myeloid cells hampered brain infiltration and was protective for MPTP-induced DA loss in striatum (Gao et al., 2015 ; Chung et al., 2015). Similarly, therapies aiming at suppressing immune reactivity, such as administration of Treg cells (CD4+CD25+ regulatory T cells) lead in MPTP treated mice, to a robust nigrostriatal protection associated to an inhibition of microglial reactivity (Reynolds et al., 2010).
A deleterious role of type-1 interferons (key modulators of early neuroinflammation), was demonstrated in mice treated with MPTP. Mice lacking the type-1 IFN receptor showed an attenuated pro-inflammatory response and reduced loss of dopaminergic neurons and the neuroprotective potential was confirmed by treatment with a blocking monoclonal IFNAR1 antibody (Main et al. 2016).

Uncertainties and inconsistencies:
• Mice deficient in microglia (depletion by a ganciclovir-thymidine kinase system under the CD11b promoter) were still susceptible to MPTP toxicity, while mixed cell cultures prepared from these deficient mice showed partial protection (Kinugawa et al., 2013).
• Although some publications show strong protection by COX-2 inhibition/deletion, others showed that mice deficient for COX-2 were partly protected against MPTP-induced decrease of DAergic neurons in substantia nigra, but not against DA terminal loss in striatum (Feng et al., 2000).
• Mice deficient in IL6 (IL6-/-) showed an increased vulnerability of the nigrostriatal pathway following MPTP treatment associated to a normal astrogliosis but a transient microgliosis, suggesting that transient microgliosis and IL6 may have also protective effects (Cardenas and Bolin, 2003).
• MMTV integration site 1 (Wnt 1) is a key transcript involved in DAergic neurodevelopment, and is dynamically regulated during MPTP-induced DA degeneration and glial activation. MPTP-activated astrocytes of the ventral midbrain were identified as candidate source of Wnt 1 by in situ hybridization and RT-PCR in vitro, suggesting that reactive astrocytes may be rather involved in neuroprotective/neurorescue pathways, as further demonstrated by deletion of Wnt 1 or pharmacological activation of Wnt/-catenin signaling pathway (L’Episcopo et al, 2011).
• The role of microglia, NADPH-oxidase and oxidative stress in paraquat-induced neurodegeneration is well established. Nevertheless, the mechanism connecting these three elements remain poorly understood since direct evidence for extracellular and/or intracellular formation of radical paraquat and superoxide is controversial.
• Rotenone (1-3 nM) applied directly on BV2 microglial cells increased their phagocytosis and the release of pro-inflammatory cytokines (TNF-alpha, IL-1 beta), suggesting that microglial cell can also be a primary target of rotenone (Zhang et al., 2014). However, these results in a transformed microglial cell line contrast with the experiments performed on isolated primary microglial cells, where rotenone (10-50 nM) was not able to trigger a direct activation (Klintworth et al., 2009).
• The regulation of inducible nitric oxide synthase (for production of peroxynitrite) differs strongly between rodents and human, and thus, the role of NO in human remains unclear (Ganster et al., 2001).
• While in human long-term use of anti-inflammatory drugs (NSAIDs, aspirin, iboprufen) for preventing PD onset or for slowing the progression is still controversial, a new strategy is emerging aiming at targeting microglial cells by modulating their activity, rather than simply trying to counteract their inflammatory neurotoxicity. The advantage of this therapeutic approach could be to reduce neuroinflammation and neurotoxicity, while at the same time strengthening intrinsic neuroprotective properties (Pena-Altamira et al., 2015)

Quantitative understanding:
As it is rather the features and the duration of the inflammatory response that determine the extent of the nigrostriatal pathway neurodegeneration, the best way to propose a quantitative or semi-quantitative evaluation of the links between KEup and KEdown is to use studies where any feature of neuroinflammation is inhibited and to quantify the protection of the Daergic neurons and terminals. Thus it will give an evaluation of how much neurodegeneration depends on the neuroinflammatory process. Below are some examples for illustration.
KE upstream Neuroinflammation | KE downstream Neurodegeneration of dopaminergic nigrostriatal pathway | Reference | Type of study | Comment
Inhibition of any feature of neuroinflammation (microglia/astrocyte) | How much nigrostriatal pathway degeneration depends on KEup as assessed by protection when any KEup feature is inhibited | | |
| | | |
KATP channel opener (iptakalim) induced decrease of TNF-alpha and COX2 mRNA expression and TNF-alpha content, as well as microglial reactivity (OX42, ED1) | TH immunoreactivity : Total recovery | Zhou et al., 2007 | In vivo Rotenone 2.5 mg/kg/d + in vitro |
NADPH oxydase Neuron enriched cultures Neuron-Glia co-cultures +apocynin | DA uptake TH immunoreactivity About 50% more neuronal death in presence of glia (80 % of protection with apocynin) | Gao et al., 2002 | In vitro Rotenone 5-20 nM |
NADPH oxydase Mice knockout for NADPH ox gp91-/- Co-culture neuron-glia | DA uptake : 40% protection TH immuno : 20% protection | Gao et al., 2003 | In vitro Rotenone 5-10 nM |
Phagocytic signaling between neuron and microglia i.e. block of vitronectin and P2Y6 on microglia or annexin or phophatidylserine on neuron (eat-me signal) | About 20% neuronal protection | Emmrich et al., 2013 | In vitro Co-cultures of cerebellum Rotenone 2.5 nM |
Decrease in the number of activated microglia by L-thyroxin in substantia nigra, not in striatum | Protection of DA terminals in striatum, but no effect in substantia nigra | Salama et al., 2012 | In vivo Rotenone 3mg/kg/d |
Myeloperoxidase (HOCl from H2O2) Resveratrol decreased NO, ROS, phagocytosis in microglia and astrocytes | Protection of neuron : 40% cell viability 50-60% TH immuno + number of dendrites | Chang et al., 2013 | In vitro Rotenone 30 nM MPP+ 0.1 microM |
NADPH oxydase : NOX2 Diphenyleneiodonium : long acting NOX2 inhibitor | DA uptake and TH immuno : 30-40 % of protection | Wang et al., 2014 | In vitro LPS 20 ng/ml MPP+ 0.15 microM |
Control of microglial and astrocyte reactivity by Alpha 7 nicotinic Ach receptor present on microglia and astrocyte Its activation decreased microglial and astrocyte reactivity | MPP+ cuased 40% decrease of TH+ neurons Nicotine induced a 30% recovery | Liu et al., 2012, 2015 | In vivo MPTP 20mg/kg Nicotine 5mg/kg In vitro on isolated microglia and astrocytes |
'TNF-alpha of microglial origin By blocking angiotensin-1 receptors, NADPH-oxydase, Rho-kinase and NF.kB | 20 % of recovery of TH immunoreactivity | Borrajo et al., 2013 | In vitro + in vivo MPP+ 0.25 microM |
Infusion of the anti-inflammatory cytokine TGF beta protects from MPP+-induced cell loss by decreasing CD11b, i-NOS, TNFalpha, IL+ beta, and increas ing IGF-1. Silencing of TGFbR1 gene abolished the protective effect | MPP+ caused 60% decrease of TH immuno, and TGFbeta induced a dose-dependent recovery (5-20 ng/ml) | Liu et al., 2015 | In vitro Co-cultures MPP+ 5 microM | indirect
i-NOS inhibition caused a decrease of astrocyte and microglial reactivity as assessed by GFAP and OX6, respectively (n-NOS inhibition had no effect) | TH immunoreactivity Dose-dependent recovery with 1400W (0.1-100 micoM) | Brzozowski et al., 2015 | In vitro MPP+ 43 microM |
Inhibition of laminin receptor on microglia i.e. regulating cell-ECM interactions induced a decrease of microglia phagocytosis and of O2- production | Dose-dependent partial recovery (about 35% of TH immunoreactivity | Wang et al., 2006 | In vitro MPP+ 0.1-0.5 microM |
Inhibition of glial activation-mediated oxidative stress by Fluoxetine, anti-depressant) | 30% of recovery of TH immunoreactivity in Substantia nigra and total recovery of DA terminals in striatum | Chung et al., 2011 | In vivo MPTP 20 mg/ kg ip |
Mice lacking both TNFR Induced a decrease of GFAP in striatum Double KO, if only KO for TNFR1 or TNFR2, no protection | TH staining in striatum, DA content and GFAP staining , all returned to control level | Sriram et al., 2014 | In vivo MPTP 12.5 mg/kg sc |
Mice-deficient for COX2 Microglial cells are the major cells expressing COX2 | MPTP caused in substantia nigra 40% loss in wild type 45% loss in COX1-/- 20% loss in COX2-/- in striatum 70% loss of DA in all 3 types of mice | Feng et al., 2002 | In vivo MPTP 20 mg/kg sc |
S100B-/- in astrocytes caused decreased microgliosis, TNF-alpha and RAGE | 12% of protection for TH+ neuron 30% of protection for Nissl-labelled neurons | Sathe et al., 2012 | In vivo MPTP 30 mg/kg ip |
Glia Maturation Factor (GMF) overexpression or GMF-/- showed decreased TNF-alpha, IL-1beta, ROS and NFkappaB downregulation | Overexpression of GMF exacerbate DA neuron degeneration GMF-/- induced a protection of 40% of TH+ neurons | Khan et al., 2014 | In vitro Mesencephalic neuron/glia cultures MPP+ 5,10,20 microM |
Pharmacological inhibition or deletion of CD95 in peripheral myeloid cells (monocytes, macrophages, microglia, leucocytes) hampered infiltration in the brain of peripheral myeloid cells | Total preservation of DA level in striatum Total protection of TH+ neurons in Snigra (25% affected in wild type mice) | Gao et al., 2015 | In vivo MPTP 30 mg/kg ip |
Glucocorticoid receptor (GR) deletion in microglia increased their reactivity and induced a persistant activation | 2X aggravation of TH+ neuronal loss in Snigra | Ros-Bernal et al., 2011 | In vivo MPTP 20 mg/kg ip |
TNF -/- mice | No protection in substantia nigra TH density in striatum : return to control level | Ferger et al., 2004 | In vivo MPTP 20 mg/kg ip |
Intra-venous transplantation of mesenchymal stem cells Cell migration in substantianigra and release of TGFbeta (anti-inflammatory) Reparation of BBB, decreased infilatration and microglial activation | About 15% protection of TH+ neurons in Snigra | Chao et al., 2009 | In vivo MPTP 20 mg/kg ip |
Nrf2-/- Increase in microgliosis and astrogliosis Microglial M1 phenotype Nrf2 involved in tuning microglial activation, switch M1/M2 phenotypes | 40% more DA neurons loss in substantia nigra (TM immunostaining) | Rojo et al., 2010 | In vivo MPTP 20mg/kg ip | indirect
Beta2 adrenergic receptor activation decreased microglial activation | 20% protection of TH+ neurons in Substantia nigra | Qian et al., 2011 | In vivo MPTP 15 mg/kg sc |
Deficiency in i-NOS blocks MPTP-induced increase of i-NOS, but not morphological microglial activation (IB4) | Rescue of TH+ neurons in substantia nigra to control level, but no protection for striatal DA content | Dehmer et al., 2000 | In vivo MPTP 30 mg/KG/d ip, 5d |
C3-deficient mice Inhibition of complement-phagossome pathway Induced a decrease in several markers of microglial activation | Loss of DA neurons induced by repeated systemic LPS application is rescued to control level | Bodea et al., 2014 | In vivo 4 dayly injection of LPS 1 microg/gbw LPS |
| | | |

Taxonomic applicability:
Rodent models have been mainly used to study the impact of neuroinflammation on DAergic nigrostriatal pathway degeneration, without any sex restriction. Neuroinflammation preceding neuronal death was detected in monkeys exposed to MPTP (Barcia et al., 2011); and in human, neuroinflammation is considered as an early event in the disease process (Innaccone et al., 2012).

References:
Appel SH, Beers DR, Henkel JS. 2010. T cell-microglial dialogue in Parkinson's disease and amyotrophic lateral sclerosis: are we listening? Trends Immunol 31(1): 7-17.
Barcia C, Ros CM, Annese V, Gomez A, Ros-Bernal F, Aguado-Yera D, et al. 2011. IFN-gamma signaling, with the synergistic contribution of TNF-alpha, mediates cell specific microglial and astroglial activation in experimental models of Parkinson's disease. Cell death & disease 2: e142.
Betarbet R, Sherer TB, MacKenzie G, Garcia-Osuna M, Panov AV, Greenamyre JT. 2000. Chronic systemic pesticide exposure reproduces features of Parkinson's disease. Nat Neurosci 3(12): 1301-1306.
Bobyn J, Mangano EN, Gandhi A, Nelson E, Moloney K, Clarke M, et al. 2012. Viral-toxin interactions and Parkinson's disease: poly I:C priming enhanced the neurodegenerative effects of paraquat. J Neuroinflammation 9: 86.
Bodea LG, Wang Y, Linnartz-Gerlach B, Kopatz J, Sinkkonen L, Musgrove R, et al. 2014. Neurodegeneration by activation of the microglial complement-phagosome pathway. J Neurosci 34(25): 8546-8556.
Bonneh-Barkay D, Reaney SH, Langston WJ, Di Monte DA. 2005. Redox cycling of the herbicide paraquat in microglial cultures. Brain Res Mol Brain Res 134(1): 52-56.
Borrajo A, Rodriguez-Perez AI, Villar-Cheda B, Guerra MJ, Labandeira-Garcia JL. 2014. Inhibition of the microglial response is essential for the neuroprotective effects of Rho-kinase inhibitors on MPTP-induced dopaminergic cell death. Neuropharmacology 85: 1-8.
Brochard V, Combadiere B, Prigent A, Laouar Y, Perrin A, Beray-Berthat V, et al. 2009. Infiltration of CD4+ lymphocytes into the brain contributes to neurodegeneration in a mouse model of Parkinson disease. J Clin Invest 119(1): 182-192.
Brown GC, Bal-Price A. 2003. Inflammatory neurodegeneration mediated by nitric oxide, glutamate, and mitochondria. Mol Neurobiol 27(3): 325-355.
Brzozowski MJ, Jenner P, Rose S. 2015. Inhibition of i-NOS but not n-NOS protects rat primary cell cultures against MPP(+)-induced neuronal toxicity. J Neural Transm 122(6): 779-788.
Cardenas H, Bolin LM. 2003. Compromised reactive microgliosis in MPTP-lesioned IL-6 KO mice. Brain Res 985(1): 89-97.
Chang CY, Choi DK, Lee DK, Hong YJ, Park EJ. 2013. Resveratrol confers protection against rotenone-induced neurotoxicity by modulating myeloperoxidase levels in glial cells. PLoS One 8(4): e60654.
Chao CC, Hu S, Peterson PK. 1995. Glia, cytokines, and neurotoxicity. CritRevNeurobiol 9: 189-205.
Chao YX, He BP, Tay SS. 2009. Mesenchymal stem cell transplantation attenuates blood brain barrier damage and neuroinflammation and protects dopaminergic neurons against MPTP toxicity in the substantia nigra in a model of Parkinson's disease. J Neuroimmunol 216(1-2): 39-50.
Chung YC, Kim SR, Park JY, Chung ES, Park KW, Won SY, et al. 2011. Fluoxetine prevents MPTP-induced loss of dopaminergic neurons by inhibiting microglial activation. Neuropharmacology 60(6): 963-974.
Chung ES, Lee G, Lee C, Ye M, Chung HS, Kim H, et al. 2015. Bee Venom Phospholipase A2, a Novel Foxp3+ Regulatory T Cell Inducer, Protects Dopaminergic Neurons by Modulating Neuroinflammatory Responses in a Mouse Model of Parkinson's Disease. J Immunol.
Cicchetti F, Lapointe N, Roberge-Tremblay A, Saint-Pierre M, Jimenez L, Ficke BW, et al. 2005. Systemic exposure to paraquat and maneb models early Parkinson's disease in young adult rats. Neurobiol Dis 20(2): 360-371.
Dehmer T, Lindenau J, Haid S, Dichgans J, Schulz JB. 2000. Deficiency of inducible nitric oxide synthase protects against MPTP toxicity in vivo. J Neurochem 74(5): 2213-2216.
Depboylu C, Stricker S, Ghobril JP, Oertel WH, Priller J, Hoglinger GU. 2012. Brain-resident microglia predominate over infiltrating myeloid cells in activation, phagocytosis and interaction with T-lymphocytes in the MPTP mouse model of Parkinson disease. Exp Neurol 238(2): 183-191.
Dexter DT, Jenner P. 2013. Parkinson disease: from pathology to molecular disease mechanisms. Free Radic Biol Med 62: 132-144.
Dong Y, Benveniste EN. 2001. Immune Function of Astrocytes. Glia 36: 180-190.
Emmrich JV, Hornik TC, Neher JJ, Brown GC. 2013. Rotenone induces neuronal death by microglial phagocytosis of neurons. The FEBS journal 280(20): 5030-5038.
Feng ZH, Wang TG, Li DD, Fung P, Wilson BC, Liu B, et al. 2002. Cyclooxygenase-2-deficient mice are resistant to 1-methyl-4-phenyl1, 2, 3, 6-tetrahydropyridine-induced damage of dopaminergic neurons in the substantia nigra. Neurosci Lett 329(3): 354-358.
Ferger B, Leng A, Mura A, Hengerer B, Feldon J. 2004. Genetic ablation of tumor necrosis factor-alpha (TNF-alpha) and pharmacological inhibition of TNF-synthesis attenuates MPTP toxicity in mouse striatum. J Neurochem 89(4): 822-833.
Ferris CF, Marella M, Smerkers B, Barchet TM, Gershman B, Matsuno-Yagi A, et al. 2013. A phenotypic model recapitulating the neuropathology of Parkinson's disease. Brain and behavior 3(4): 351-366.
Gao HM, Hong JS, Zhang W, Liu B. 2002. Distinct role for microglia in rotenone-induced degeneration of dopaminergic neurons. J Neurosci 22(3): 782-790.
Gao HM, Liu B, Hong JS. 2003. Critical role for microglial NADPH oxidase in rotenone-induced degeneration of dopaminergic neurons. J Neurosci 23(15): 6181-6187.
Gao L, Brenner D, Llorens-Bobadilla E, Saiz-Castro G, Frank T, Wieghofer P, et al. 2015. Infiltration of circulating myeloid cells through CD95L contributes to neurodegeneration in mice. J Exp Med 212(4): 469-480.
Gehrmann J, Banati RB, Wiessnert C, Hossmann KA, Kreutzberg GW. 1995. Reactive microglia in cerebral ischaemia: An early mediator of tissue damage? NeuropatholApplNeurobiol 21: 277-289.
He Q, Yu W, Wu J, Chen C, Lou Z, Zhang Q, et al. 2013. Intranasal LPS-mediated Parkinson's model challenges the pathogenesis of nasal cavity and environmental toxins. PLoS One 8(11): e78418.
Hunot S, Dugas N, Faucheux B, Hartmann A, Tardieu M, Debre P, et al. 1999. FcepsilonRII/CD23 is expressed in Parkinson's disease and induces, in vitro, production of nitric oxide and tumor necrosis factor-alpha in glial cells. J Neurosci 19(9): 3440-3447.
Iannaccone S, Cerami C, Alessio M, Garibotto V, Panzacchi A, Olivieri S, et al. 2013. In vivo microglia activation in very early dementia with Lewy bodies, comparison with Parkinson's disease. Parkinsonism & related disorders 19(1): 47-52.
Khan MM, Zaheer S, Nehman J, Zaheer A. 2014. Suppression of glia maturation factor expression prevents 1-methyl-4-phenylpyridinium (MPP(+))-induced loss of mesencephalic dopaminergic neurons. Neuroscience 277: 196-205.
Kinugawa K, Monnet Y, Bechade C, Alvarez-Fischer D, Hirsch EC, Bessis A, et al. 2013. DAP12 and CD11b contribute to the microglial-induced death of dopaminergic neurons in vitro but not in vivo in the MPTP mouse model of Parkinson's disease. J Neuroinflammation 10: 82.
Klintworth H, Garden G, Xia Z. 2009. Rotenone and paraquat do not directly activate microglia or induce inflammatory cytokine release. Neurosci Lett 462(1): 1-5.
Kokovay E, Cunningham LA. 2005. Bone marrow-derived microglia contribute to the neuroinflammatory response and express iNOS in the MPTP mouse model of Parkinson's disease. Neurobiol Dis 19(3): 471-478.
Kraft AD, Harry GJ. 2011. Features of microglia and neuroinflammation relevant to environmental exposure and neurotoxicity. International journal of environmental research and public health 8(7): 2980-3018.
L'Episcopo F, Tirolo C, Testa N, Caniglia S, Morale MC, Cossetti C, et al. 2011. Reactive astrocytes and Wnt/beta-catenin signaling link nigrostriatal injury to repair in 1-methyl-4-phenyl-1,2,3,6-tetrahydropyridine model of Parkinson's disease. Neurobiol Dis 41(2): 508-527.
Li XZ, Bai LM, Yang YP, Luo WF, Hu WD, Chen JP, et al. 2009. Effects of IL-6 secreted from astrocytes on the survival of dopaminergic neurons in lipopolysaccharide-induced inflammation. Neuroscience research 65(3): 252-258.
Liu Y, Hu J, Wu J, Zhu C, Hui Y, Han Y, et al. 2012. alpha7 nicotinic acetylcholine receptor-mediated neuroprotection against dopaminergic neuron loss in an MPTP mouse model via inhibition of astrocyte activation. J Neuroinflammation 9: 98.
Liu Z, Chen HQ, Huang Y, Qiu YH, Peng YP. 2015. Transforming growth factor-beta1 acts via TbetaR-I on microglia to protect against MPP-induced dopaminergic neuronal loss. Brain, behavior, and immunity.
Liu Y, Zeng X, Hui Y, Zhu C, Wu J, Taylor DH, et al. 2015. Activation of alpha7 nicotinic acetylcholine receptors protects astrocytes against oxidative stress-induced apoptosis: implications for Parkinson's disease. Neuropharmacology 91: 87-96.
Machado A, Herrera AJ, Venero JL, Santiago M, De Pablos RM, Villaran RF, et al. 2011. Peripheral inflammation increases the damage in animal models of nigrostriatal dopaminergic neurodegeneration: possible implication in Parkinson's disease incidence. Parkinson's disease 2011: 393769.
Main BS, Zhang M, Brody KM, Ayton S, Frugier T, Steer D, Finklestein D, Crack PJ, Taylor JM. (2016) Type-1 Interferons contribute to the neuroinflammatory response and disease progression of the MPTP mouse model of Parkinson's disease. Glia: 64; 1590-1604.
Mangano EN, Peters S, Litteljohn D, So R, Bethune C, Bobyn J, et al. 2011. Granulocyte macrophage-colony stimulating factor protects against substantia nigra dopaminergic cell loss in an environmental toxin model of Parkinson's disease. Neurobiol Dis 43(1): 99-112.
Mangano EN, Litteljohn D, So R, Nelson E, Peters S, Bethune C, et al. 2012. Interferon-gamma plays a role in paraquat-induced neurodegeneration involving oxidative and proinflammatory pathways. Neurobiol Aging 33(7): 1411-1426.
Mena MA, Garcia de Yebenes J. 2008. Glial cells as players in parkinsonism: the "good," the "bad," and the "mysterious" glia. Neuroscientist 14(6): 544-560.
Miklossy J, Doudet DD, Schwab C, Yu S, McGeer EG, McGeer PL. 2006. Role of ICAM-1 in persisting inflammation in Parkinson disease and MPTP monkeys. Exp Neurol 197(2): 275-283.
Miller RL, Sun GY, Sun AY. 2007. Cytotoxicity of paraquat in microglial cells: Involvement of PKCdelta- and ERK1/2-dependent NADPH oxidase. Brain Res 1167: 129-139.
Mitra S, Chakrabarti N, Bhattacharyya A. 2011. Differential regional expression patterns of alpha-synuclein, TNF-alpha, and IL-1beta; and variable status of dopaminergic neurotoxicity in mouse brain after Paraquat treatment. J Neuroinflammation 8: 163.
Nakajima K, Tohyama Y, Kohsaka S, Kurihara T. 2002. Ceramide activates microglia to enhance the production/secretion of brain-derived neurotrophic factor (BDNF) without induction of deleterious factors in vitro. J Neurochem 80: 697-705.
Neher JJ, Neniskyte U, Brown GC. 2012. Primary phagocytosis of neurons by inflamed microglia: potential roles in neurodegeneration. Frontiers in pharmacology 3: 27.
Niranjan R. 2014. The role of inflammatory and oxidative stress mechanisms in the pathogenesis of Parkinson's disease: focus on astrocytes. Mol Neurobiol 49(1): 28-38.
Pena-Altamira E, Prati F, Massenzio F, Virgili M, Contestabile A, Bolognesi ML, et al. 2015. Changing paradigm to target microglia in neurodegenerative diseases: from anti-inflammatory strategy to active immunomodulation. Expert opinion on therapeutic targets: 1-14.
Pey P, Pearce RK, Kalaitzakis ME, Griffin WS, Gentleman SM. 2014. Phenotypic profile of alternative activation marker CD163 is different in Alzheimer's and Parkinson's disease. Acta neuropathologica communications 2: 21.
Phinney AL, Andringa G, Bol JG, Wolters E, van Muiswinkel FL, van Dam AM, et al. 2006. Enhanced sensitivity of dopaminergic neurons to rotenone-induced toxicity with aging. Parkinsonism & related disorders 12(4): 228-238.
Purisai MG, McCormack AL, Cumine S, Li J, Isla MZ, Di Monte DA. 2007. Microglial activation as a priming event leading to paraquat-induced dopaminergic cell degeneration. Neurobiol Dis 25(2): 392-400.
Qian L, Flood PM, Hong JS. 2010. Neuroinflammation is a key player in Parkinson's disease and a prime target for therapy. J Neural Transm 117(8): 971-979.
Qian L, Wu HM, Chen SH, Zhang D, Ali SF, Peterson L, et al. 2011. beta2-adrenergic receptor activation prevents rodent dopaminergic neurotoxicity by inhibiting microglia via a novel signaling pathway. J Immunol 186(7): 4443-4454.
Rappold PM, Cui M, Chesser AS, Tibbett J, Grima JC, Duan L, et al. 2011. Paraquat neurotoxicity is mediated by the dopamine transporter and organic cation transporter-3. Proc Natl Acad Sci U S A 108(51): 20766-20771.
Reynolds AD, Stone DK, Hutter JA, Benner EJ, Mosley RL, Gendelman HE. 2010. Regulatory T cells attenuate Th17 cell-mediated nigrostriatal dopaminergic neurodegeneration in a model of Parkinson's disease. J Immunol 184(5): 2261-2271.
Rojo AI, Innamorato NG, Martin-Moreno AM, De Ceballos ML, Yamamoto M, Cuadrado A. 2010. Nrf2 regulates microglial dynamics and neuroinflammation in experimental Parkinson's disease. Glia 58(5): 588-598.
Ros-Bernal F, Hunot S, Herrero MT, Parnadeau S, Corvol JC, Lu L, et al. 2011. Microglial glucocorticoid receptors play a pivotal role in regulating dopaminergic neurodegeneration in parkinsonism. Proc Natl Acad Sci U S A 108(16): 6632-6637.
Saint-Pierre M, Tremblay ME, Sik A, Gross RE, Cicchetti F. 2006. Temporal effects of paraquat/maneb on microglial activation and dopamine neuronal loss in older rats. J Neurochem 98(3): 760-772.
Salama M, Helmy B, El-Gamal M, Reda A, Ellaithy A, Tantawy D, et al. 2013. Role of L-thyroxin in counteracting rotenone induced neurotoxicity in rats. Environmental toxicology and pharmacology 35(2): 270-277.
Sathe K, Maetzler W, Lang JD, Mounsey RB, Fleckenstein C, Martin HL, et al. 2012. S100B is increased in Parkinson's disease and ablation protects against MPTP-induced toxicity through the RAGE and TNF-alpha pathway. Brain 135(Pt 11): 3336-3347.
Sharma N, Nehru B. 2015. Characterization of the lipopolysaccharide induced model of Parkinson's disease: Role of oxidative stress and neuroinflammation. Neurochem Int 87: 92-105.
Sherer TB, Betarbet R, Kim JH, Greenamyre JT. 2003. Selective microglial activation in the rat rotenone model of Parkinson's disease. Neurosci Lett 341(2): 87-90.
Sriram K, Matheson JM, Benkovic SA, Miller DB, Luster MI, O'Callaghan JP. 2002. Mice deficient in TNF receptors are protected against dopaminergic neurotoxicity: implications for Parkinson's disease. Faseb J 16(11): 1474-1476.
Taetzsch T, Block ML. 2013. Pesticides, microglial NOX2, and Parkinson's disease. J Biochem Mol Toxicol 27(2): 137-149.
Tanaka S, Ishii A, Ohtaki H, Shioda S, Yoshida T, Numazawa S. 2013. Activation of microglia induces symptoms of Parkinson's disease in wild-type, but not in IL-1 knockout mice. J Neuroinflammation 10: 143.
Tansey MG, Goldberg MS. 2009. Neuroinflammation in Parkinson's disease: Its role in neuronal death and implications for therapeutic intervention. Neurobiol Dis.
Verkhratsky A, Parpura V, Pekna M, Pekny M, Sofroniew M. 2014. Glia in the pathogenesis of neurodegenerative diseases. Biochemical Society transactions 42(5): 1291-1301.
Wang T, Zhang W, Pei Z, Block M, Wilson B, Reece JM, et al. 2006. Reactive microgliosis participates in MPP+-induced dopaminergic neurodegeneration: role of 67 kDa laminin receptor. Faseb J 20(7): 906-915.
Wang Q, Chu CH, Qian L, Chen SH, Wilson B, Oyarzabal E, et al. 2014. Substance P exacerbates dopaminergic neurodegeneration through neurokinin-1 receptor-independent activation of microglial NADPH oxidase. J Neurosci 34(37): 12490-12503.
Wang Q, Chu CH, Oyarzabal E, Jiang L, Chen SH, Wilson B, et al. 2014. Subpicomolar diphenyleneiodonium inhibits microglial NADPH oxidase with high specificity and shows great potential as a therapeutic agent for neurodegenerative diseases. Glia 62(12): 2034-2043.
Whitton PS. 2007. Inflammation as a causative factor in the aetiology of Parkinson's disease. Br J Pharmacol 150(8): 963-976.
Wu XF, Block ML, Zhang W, Qin L, Wilson B, Zhang WQ, et al. 2005. The role of microglia in paraquat-induced dopaminergic neurotoxicity. Antioxidants & redox signaling 7(5-6): 654-661. Xu L, He D, Bai Y. 2015. Microglia-Mediated Inflammation and Neurodegenerative Disease. Mol Neurobiol. Yadav S, Gupta SP, Srivastava G, Srivastava PK, Singh MP. 2012. Role of secondary mediators in caffeine-mediated neuroprotection in maneb- and paraquat-induced Parkinson's disease phenotype in the mouse. Neurochem Res 37(4): 875-884. Yuste JE, Tarragon E, Campuzano CM, Ros-Bernal F. 2015. Implications of glial nitric oxide in neurodegenerative diseases. Frontiers in cellular neuroscience 9: 322.
Zhao C, Ling Z, Newman MB, Bhatia A, Carvey PM. 2007. TNF-alpha knockout and minocycline treatment attenuates blood-brain barrier leakage in MPTP-treated mice. Neurobiol Dis 26(1): 36-46.
Zhang XY, Chen L, Yang Y, Xu DM, Zhang SR, Li CT, et al. 2014. Regulation of rotenone-induced microglial activation by 5-lipoxygenase and cysteinyl leukotriene receptor 1. Brain Res 1572: 59-71. Zhou Y, Wang Y, Kovacs M, Jin J, Zhang J. 2005. Microglial activation induced by neurodegeneration: a proteomic analysis. Molecular & cellular proteomics : MCP 4(10): 1471-1479.
Zhou F, Wu JY, Sun XL, Yao HH, Ding JH, Hu G. 2007. Iptakalim alleviates rotenone-induced degeneration of dopaminergic neurons through inhibiting microglia-mediated neuroinflammation. Neuropsychopharmacology 32(12): 2570-2580.
Zhou Y, Zhang Y, Li J, Lv F, Zhao Y, Duan D, et al. 2012. A comprehensive study on long-term injury to nigral dopaminergic neurons following intracerebroventricular injection of lipopolysaccharide in rats. J Neurochem 123(5): 771-780.